TRAPPC2L (Homo sapiens): relations recorded in Comparative Toxicogenomics Database
Pathway Commons computed the links between genes from records about chemicals. Many just mean that two genes share a chemical or a treatment in the cited papers.

TRAPPC2L has its expression controlled by INS [PMID 28628672]; NOG [PMID 27188386].
TRAPPC2L has its state changed by AQP7 [PMID 11972053, 32406909]; AQP9 [PMID 11972053, 19341753, 32406909]; AS3MT [PMID 28537708, 32406909]; CTSL [PMID 23968587, 32406909]; GSTO1 [PMID 16930657, 32406909]; PNP [PMID 12928150, 19248796, 32406909]; SLCO1B1 [PMID 16479312, 32406909].
TRAPPC2L is affected by (-)-epigallocatechin 3-gallate [PMID 22079256]; 3-isobutyl-1-methyl-7H-xanthine [PMID 28628672]; CGP 52608 [PMID 28238834]; Lactic Acid [PMID 30851411]; aristolochic acid A [PMID 33212167]; arsenite(3-) [PMID 32406909]; bisphenol A [PMID 28628672]; cadmium atom [PMID 35301059]; cobalt dichloride [PMID 19376846]; cyclosporin A [PMID 25562108]; cylindrospermopsin [PMID 24921660]; dexamethasone [PMID 28628672]; dorsomorphin [PMID 27188386]; doxorubicin [PMID 29803840]; indometacin [PMID 28628672]; ivermectin [PMID 32959892]; nickel sulfate [PMID 22714537]; potassium chromate [PMID 22079256]; triclosan [PMID 30510588]; valproic acid [PMID 23179753, 25979313, 26272509, 27188386, 29154799].
TRAPPC2L is in a complex with G3BP1; RORA.